# 4-Hydroxyphenylglyoxylate + L-Tyrosine <=> L-4-Hydroxyphenylglycine + 3-(4-Hydroxyphenyl)pyruvate
KEGG reaction R06626

Equation:
4-Hydroxyphenylglyoxylate + L-Tyrosine <=> L-4-Hydroxyphenylglycine + 3-(4-Hydroxyphenyl)pyruvate

Compounds:
  L-Tyrosine (C00082, C9H11NO3)
  3-(4-Hydroxyphenyl)pyruvate (C01179, C9H8O4)
  4-Hydroxyphenylglyoxylate (C03590, C8H6O4)
  L-4-Hydroxyphenylglycine (C12323, C8H9NO3)

Substrate-product pairs:
  L-Tyrosine / 3-(4-Hydroxyphenyl)pyruvate (RC00006)
  4-Hydroxyphenylglyoxylate / L-4-Hydroxyphenylglycine (RC01104)

Pathways:
  Monobactam biosynthesis (map00261)
  Biosynthesis of vancomycin group antibiotics (map01055)
  Metabolic pathways (map01100)
  Biosynthesis of secondary metabolites (map01110)

Enzymes:
  (S)-3,5-dihydroxyphenylglycine transaminase (EC 2.6.1.103)

Orthologs:
  (S)-3,5-dihydroxyphenylglycine transaminase (hpgT, nocG, K16423)

Comment:
  L-hydroxyphenylglycine transaminase,HpgT
